Regulon: GcvA regulon
Organism: Citrobacter koseri ATCC BAA-895
Source: RegPrecise 3
Regulator type: Transcription factor
Regulation mode: dual
Size: 3 genes in 2 operons
Method: comparative genomics reconstruction; positions are relative to the first gene's start codon
Biological process: Glycine metabolism
Effector: Glycine
Regulator family: LysR
Regulator locus tag: CKO_04171
Regulog: GcvA - Enterobacteriales

Regulated operons:
Operon gcvT-gcvH
  Sites: TTGAAATAATCTAAT at -371 (score 5.3); ATTAGTTTTTTTAAT at -339 (score 4.5)
  gcvT (CKO_04269): Aminomethyltransferase (glycine cleavage system T protein) (EC 2.1.2.10)
  gcvH (CKO_04268): Glycine cleavage system H protein
Operon gcvA
  Site: ATTAAAAAAACTAAT at -71 (score 5.5)
  gcvA (CKO_04171): Glycine cleavage system transcriptional activator GcvA
